Drug: Valdecoxib (USAN/INN)
KEGG drug D02709
Also called: Bextra (TN)

Properties:
  Formula: C16H14N2O3S
  Exact mass: 314.0725
  Mol weight: 314.36

Efficacy:
  Analgesic, Anti-inflammatory, COX-2 inhibitor

Targets:
  PTGS2 (COX2)

Pathways of the targets:
  Arachidonic acid metabolism (hsa00590)

Class:
  Anti-inflammatory
  DG01504  Nonsteroidal anti-inflammatory drug (NSAID)
  DG01922  Selective COX2 inhibitor
  DG01907  Anti-inflammatory drug, coxibs

Classification:
  Anatomical Therapeutic Chemical (ATC) classification > M MUSCULO-SKELETAL SYSTEM > M01 ANTIINFLAMMATORY AND ANTIRHEUMATIC PRODUCTS > M01A ANTIINFLAMMATORY AND ANTIRHEUMATIC PRODUCTS, NON-STEROIDS > M01AH Coxibs > M01AH03 Valdecoxib
  Drug groups > Anti-inflammatory > DG01504  Nonsteroidal anti-inflammatory drug (NSAID) > DG01922  Selective COX2 inhibitor > DG01907  Anti-inflammatory drug, coxibs
  Target-based classification of drugs > Enzymes > Oxidoreductases (EC1) > Prostaglandin synthase > PTGS2 (COX2)
  New drug approvals in the USA [br08319.html] > New molecular entities and new therapeutic biological products
  New drug approvals in the USA, Europe and Japan [br08328.html] > Approval dates by FDA, EMA and PMDA
  Prodrugs [br08324.html]

Comment:
  Same as: C21552
  ATC code: M01AH03

Cross-references:
  CAS: 181695-72-7
  PubChem: 17396876
  PDB-CCD: COX[PDBj]
  LigandBox: D02709
